Pathway: CTP biosynthesis via de novo pathway
Organism: Salmonella paratyphi A (strain ATCC 9150 / SARB42)

Class: Pyrimidine metabolism

Sub-pathway: UDP from UMP (UMPK route)
Step 1 of 1: Uridylate kinase, gene pyrH (SPA0225), UniProt Q5PD61, EC 2.7.4.22
  UMP + ATP = UDP + ADP [RHEA:24400]
  Regulation: Allosterically activated by GTP. Inhibited by UTP.
  Location: Cytoplasm
  Evidence for the pathway: by sequence model

Sub-pathway: CTP from UDP
Step 2 of 2: CTP synthase, gene pyrG (SPA2810), UniProt Q5PEJ0, EC 6.3.4.2
  UTP + L-glutamine + ATP + H2O = CTP + L-glutamate + ADP + phosphate + 2 H(+) [RHEA:26426]
  L-glutamine + H2O = L-glutamate + NH4(+) [RHEA:15889]
  UTP + NH4(+) + ATP = CTP + ADP + phosphate + 2 H(+) [RHEA:16597]
  Regulation: Allosterically activated by GTP, when glutamine is the substrate; GTP has no effect on the reaction when ammonia is the substrate. The allosteric effector GTP functions by stabilizing the protein conformation that binds the tetrahedral intermediate(s) formed during glutamine hydrolysis. Inhibited by the product CTP, via allosteric rather than competitive inhibition.
  Evidence for the pathway: by sequence model
